phosphatidylcholine resynthesis via glycerophosphocholine (MetaCyc pathway; reactions matched in BKMS-react)

- ethanolaminephosphotransferase (EC 2.7.8.1) [Homo sapiens CEPT1, SELENOI; Mus musculus Cept1, Selenoi; Saccharomyces cerevisiae S288C EPT1; Arabidopsis thaliana AAPT1, AAPT2]; diacylglycerol cholinephosphotransferase (EC 2.7.8.2) [Homo sapiens CEPT1, CHPT1; Mus musculus Cept1, Chpt1; Saccharomyces cerevisiae S288C CPT1, EPT1; Arabidopsis thaliana AAPT1, AAPT2]: CDP-choline + 1,2-diacyl-sn-glycerol = CMP + a phosphatidylcholine
   note: natural substrates
   ids: KEGG R01321; MetaCyc RXN-5781; SABIO-RK 1535; BRENDA BR47989
-  (EC 3.1.1): phosphatidylcholine + H2O = sn-glycero-3-phosphocholine + carboxylate + H+
   note: natural substrates, generic
   ids: MetaCyc RXN-14899
- glycerophosphocholine phosphodiesterase (EC 3.1.4.2) [Homo sapiens GDPD5, GPCPD1; Mus musculus Gdpd5, Gpcpd1; Saccharomyces cerevisiae S288C GDE1]; glycerophosphoinositol glycerophosphodiesterase (EC 3.1.4.44) [Homo sapiens GDE1; Mus musculus Gde1]; glycerophosphodiester phosphodiesterase (EC 3.1.4.46) [Escherichia coli K-12 glpQ, ugpQ; Arabidopsis thaliana GDPD1, GDPD2, GDPD3, GDPD4, GDPD5, GDPD6, GDPDL1, GDPDL3, GDPDL4, GDPDL5, GDPDL6, GDPDL7; Bacillus subtilis subsp. subtilis str. 168 glpQ, yhdW]: sn-glycero-3-phosphocholine + H2O = choline + sn-glycerol 3-phosphate
   note: natural substrates
   ids: KEGG R01030; MetaCyc 3.1.4.2-RXN; SABIO-RK 1318; BRENDA BR11752
Gene names in square brackets are Swiss-Prot proteins with that EC number.